Possible Homo sapiens genes, matched automatically to the figure's text: TNF, TRAF2, TRADD, TLR2, TLR4, MYD88, TRAF3, PDK1, TBK1, IRF3, IL16

Caption: Molecular events that connect inflammation to insulin resistance in obesity. Saturated fatty acids (SFAs) bind to Fetuin-A, an endogenous ligand of toll-like receptor 4 (TLR4) and TLR2, and initiate transcription of interferon regulatory factor 3 (IRF3) in a myeloid differentiation primary response protein 88 (MyD88)–TIR-domain-containing adapter-inducing interferon-β-dependent pathway. Activated IRF3 then translocates to the nucleus and binds to target DNA sequences. Tumor necrosis factor (TNF) protein binds to its receptor and initiates inhibitor of κB (IκB)–NF-κB signaling pathway leading to translocation of NF-κB to the nucleus where it binds to AP-1 DNA sequences. Stimulation leukotriene B4 receptor 1 (LTB41) activates the c-Jun N-terminal kinase pathway, leading to phosphorylation and binding of the c-Jun–c-Fos heterodimer to target genes. NF-κB, c-Jun–c-Fos, and IRF3 induce expression of inflammatory factors such as cytokines, chemokines, and components of the inflammasome. When inflammasome is assembled, pro-caspase-1 is converted to caspase-1, which then converts pro-interleukin-1β (IL-1β) and pro-IL-18 to IL-1β and IL-18, respectively. I, insulin; insulin receptor; IRS, insulin receptor substrate.
Paper: Obesity: An Immunometabolic Perspective. Indrani Ray, et al. Front Endocrinol (Lausanne). 2016;7:157. PMC5149556, F1
Pathway figure: Molecular events that connect inflammation to insulin resistance in obesity
